Reaction: 3 hydroxyhexanoic acid + ATP + CoA = diphosphate + (R)-Hydroxyhexanoyl-CoA + AMP
Not balanced or not checked.

The same reaction in each source database:
- BiGG: AMP C10H12N5O7P + Diphosphate + (R)-Hydroxyhexanoyl-CoA = ATP C10H12N5O13P3 + Coenzyme A + 3 hydroxyhexanoic acid

Names: R 3 Hydroxyacid Acyl CoA Synthetase C60

Source identifiers: BiGG ACSPHAC60
MetaNetX MNXR154393
